Text mining of the figure suggests these Homo sapiens genes: MAPK8, MAPK9, NOTCH2, MAPK10, OPN1LW, NOTCH4, CSHL1, NOTCH1, EP300, NOTCH3

Caption: Pictorial representation of a Notch protein and its signalling pathways. (a) The extracellular domain of Notch contains between 29 and 36 tandemly repeated epidermal growth factor (EGF)-like repeats, some of which are required for the interaction of Notch with its ligands, along with three Lin-12/Notch repeats. The most prominent motifs in the intracellular domain are six cdc10/ankyrin repeats and a PEST domain close to the C-terminus of the protein. The intracellular domain also contains two functionally defined domains: the juxtamembrane RAM23 domain that mediates the interaction of the intracellular domain of Notch with CBF1, Suppressor of Hairless, Lag-1 (CSL) proteins; and a transcriptional activation domain that is C-terminal to the cdc10/ankyrin repeats. (b) The interaction of Delta, Serrate, Lag-2 (DSL) ligands (black) with EGF-like repeats 11 and 12 of Notch (dark blue and yellow) leads to two proteolytic cleavages, one extracellularly and one within the membrane, which release the intracellular domain of Notch (NICD). This fragment of Notch then migrates to the nucleus (dotted line) where it interacts with CSL proteins (orange) via its RAM23 domain to form a transcriptional activator. (c) Recent experiments have suggested that Notch can signal through a second distinct signalling pathway that requires the cytoplasmic protein Deltex (light blue). Deltex has been shown to interact directly with the cdc10/ankyrin repeats of Notch, and signalling through this pathway has been proposed to both inhibit Jun N-terminal kinase (JNK) signalling and to sequester the transcriptional coactivator CREB binding protein (CBP)/p300. It is not currently known whether signalling through this pathway is an intrinsic property of Notch proteins or whether it is activated by a ligand (green). It has been shown, however, that Wnt signalling can regulate this pathway and that this regulation requires both EGF-like repeats 17–19 and 24–26, and the region C-terminal to the cdc10/ankyrin repeats.
Paper: Is there a role for Notch signalling in human breast cancer?. Keith Brennan, et al. Breast Cancer Res. 2003;5(2):69-75. PMC154142, Figure 1
Pathway figure: Pictorial representation of a Notch protein and its signalling pathways
